Organism: Homo sapiens
Source: miRTarBase (part 1 of 2)
Content: experimentally tested microRNA to target interactions; genes are those of the organism named

Repressed targets with strong evidence (51):
- APC (APC regulator of Wnt signaling pathway): Flow, Immunofluorescence, Luciferase reporter assay, qRT-PCR, Western blot (site UGAAGUAUAAUCAGCACUUUG, UGAAGUAUAAUCAGCACAAUG); PMID 23087084
- APP (amyloid beta precursor protein): Luciferase reporter assay, Western blot; Luciferase reporter assay, Western blot, Other; PMID 19110058, 19422085, 18328430, 18212054
- ATG16L1 (autophagy related 16 like 1): Immunofluorescence, Immunohistochemistry, In situ hybridization, Luciferase reporter assay, Western blot (site UUUGCCCGGUGAACUCACUUUAA, UUUGCCCGGUGAACUCUGAAUAA); PMID 24036151
- BCL2L11 (BCL2 like 11): Flow, Luciferase reporter assay, qRT-PCR, Western blot; Flow, Luciferase reporter assay, qRT-PCR, Western blot, PAR-CLIP, HITS-CLIP; PMID 23028803, 19815577
- CASP7 (caspase 7): Luciferase reporter assay, qRT-PCR, Western blot; PMID 22986525
- CASP8 (caspase 8): Luciferase reporter assay (site uauuaauuguuuugcacuuuu, gucuauaaucccagcacuuug); PMID 24166509
- CCND1 (cyclin D1): Luciferase reporter assay; PMID 21283765
- CCND2 (cyclin D2): Luciferase reporter assay; PMID 21283765
- CDKN1A (cyclin dependent kinase inhibitor 1A): Luciferase reporter assay, qRT-PCR; Luciferase reporter assay, Microarray, Western blot; qRT-PCR, Luciferase reporter assay, Western blot; qRT-PCR, Luciferase reporter assay, Western blot, Microarray; Luciferase reporter assay, Microarray, qRT-PCR, Western blot; Luciferase reporter assay; Reporter assay;Western blot;qRT-PCR; qRT-PCR, Western blot; Luciferase reporter assay, qRT-PCR, Western blot (site AGAAGUAAACAGAUGCGUGAAAG); Luciferase reporter assay, qRT-PCR, Microarray, Western blot, Other, Reporter assay;Western blot;qRT-PCR, HITS-CLIP; PMID 18676839, 18328430, 19153141, 18212054, 20190813, 20385818, 19422085, 20101223, 21283765, 20709030, 23803041, 26238857 and 1 more
- CNN1 (calponin 1): Luciferase reporter assay, qRT-PCR (site GTTTGTAATGAGAGCACTTTC); PMID 31986487
- CRY2 (cryptochrome circadian regulator 2): HITS-CLIP, luciferasereporterassay, westernblotting, qrt-pcr; PMID 32246902
- CYBB (cytochrome b-245 beta chain): ELISA, Immunohistochemistry, Luciferase reporter assay, qRT-PCR, Western blot; PMID 28235791
- DAB2 (DAB adaptor protein 2): Immunohistochemistry, Luciferase reporter assay, qRT-PCR, Western blot (site GCACUUU, UAUAGGG); PMID 26769181
- E2F1 (E2F transcription factor 1): Luciferase reporter assay, qRT-PCR; Luciferase reporter assay, Western blot; Luciferase reporter assay, Microarray, Western blot; Luciferase reporter assay; Reporter assay; Luciferase reporter assay, qRT-PCR, Western blot, Microarray, Other, Reporter assay, HITS-CLIP; PMID 18676839, 19486339, 18328430, 21283765, 18212054, 33495833, 19074548, 19815577
- E2F3 (E2F transcription factor 3): Luciferase reporter assay, HITS-CLIP, qrt-pcr; PMID 33430425
- E2F5 (E2F transcription factor 5): qRT-PCR, Western blot; PMID 23803041
- EOMES (eomesodermin): Luciferase reporter assay (site UAGCCAAUAACUUUGCACUUUA, UUCAAAAAGUGAAGCCACUUUAU); PMID 20709030
- FYN (FYN proto-oncogene, Src family tyrosine kinase): Luciferase reporter assay, Western blot (site UUUUUCAUUUGGAUUGCACUUUC, UUUUUCAUUUGGAUUAGGACGAC); PMID 27520374
- HIF1A (hypoxia inducible factor 1 subunit alpha): Luciferase reporter assay, qRT-PCR, Western blot (site AAUGUUUGAUUUUAUGCACUUUG); PMID 27325313
- HPGD (15-hydroxyprostaglandin dehydrogenase): Luciferase reporter assay, Western blotting, Microarray, qRT-PCR, in vitro cullelar assays, RNA pull down assay (site UUUCUUUCCUCUGCUCACUUUA); PMID 35317779
- IRF1 (interferon regulatory factor 1): Luciferase reporter assay, qRT-PCR, Western blotting (site ACACCUGUAAUCCCAGCACUUUG); PMID 32801770
- ITCH (itchy E3 ubiquitin protein ligase): Luciferase reporter assay; Luciferase reporter assay, Western blot (site UAUUAACUGAUUAAUGCACUUUG); Immunoprecipitaion, Luciferase reporter assay, qRT-PCR (site UAUUAACUGAUUAAUGCACUUUG); Luciferase reporter assay, Western blot, Microarray, Other, HITS-CLIP; PMID 19074548, 19096009, 26621835, 19110058, 21785276
- JAK1 (Janus kinase 1): Luciferase reporter assay, qRT-PCR, Western blot; PMID 25307786
- KAT2B (lysine acetyltransferase 2B): Western blot, Luciferase reporter assay; Western blot, Luciferase reporter assay, Other, Microarray; PMID 18728182, 18320040
- MFN2 (mitofusin 2): Luciferase reporter assay, qRT-PCR, Western blot; PMID 23954742
- MMP2 (matrix metallopeptidase 2): Luciferase reporter assay; Luciferase reporter assay, qrt-pcr; PMID 24164962, 32699607
- NIBAN1 (niban apoptosis regulator 1): Luciferase reporter assay, qRT-PCR, Western blot; PMID 26317551
- PKD2 (polycystin 2, transient receptor potential cation channel): Western blot; PMID 20709030
- PRRX1 (paired related homeobox 1): Luciferase reporter assay, Western blot (site UUCUC UGUAUGUCCAGCACU UUG, UUCUC UGUAUGUCCACGUGAAAG); PMID 26617763
- PTEN (phosphatase and tensin homolog): Luciferase reporter assay; Immunofluorescence, Luciferase reporter assay, Microarray, qRT-PCR, Western blot; qRT-PCR, Luciferase reporter assay, Immunohistochemistry, Western blot; Luciferase reporter assay, qRT-PCR, Western blot (site GGAUUAAUAAAGAUGGCACUUUCC, GGAUUAAUAAAGAUGUUUGCACCC); Luciferase reporter assay, qRT-PCR, Western blot (site AUUAAUAAACAUGCGUGAAAC); Luciferase reporter assay, Other, Immunofluorescence, Microarray, qRT-PCR, Western blot, HITS-CLIP, Immunohistochemistry; Luciferase reporter assay, Western blotting, qRT-PCR (site UAAUCAGCUGG); PMID 21283765, 24842611, 25041637, 27270534, 26238857, 18728182, 31913710, 38192998
- PTENP1 (phosphatase and tensin homolog pseudogene 1): Luciferase reporter assay, qRT-PCR (site GGAUUAAUAAAGAUGGCACUUUC, GGAUUAATAAAGATGCGTGAAAGC); Luciferase reporter assay, Western blotting, Immunofluorescence, qRT-PCR, Flow cytometry; PMID 28212532, 31913710
- PURA (purine rich element binding protein A): Luciferase reporter assay; PMID 22835829
- RB1 (RB transcriptional corepressor 1): Luciferase reporter assay; Luciferase reporter assay, qRT-PCR, Western blot; Luciferase reporter assay, Microarray, Western blot (site GUAUAUCCCAAGUGCACUUUC, GUAUAUCCCAAGUAAUACCCC); PMID 21283765, 21819631, 24292682
- RBL1 (RB transcriptional corepressor like 1): Luciferase reporter assay; Luciferase reporter assay (site cccaauaaauggggcacuuuc, cccaauaaaugggcaagauac); PMID 21283765, 24166509
- RBL2 (RB transcriptional corepressor like 2): Luciferase reporter assay; Luciferase reporter assay (site uguauaaguggaggcacuuua, uauauuugugauagcacuuuc); PMID 21283765, 23377830, 24166509
- RHOC (ras homolog family member C): Luciferase reporter assay (site UGGUCACACACCAGCACUUUA); PMID 25933027
- RUNX3 (RUNX family transcription factor 3): Luciferase reporter assay, qRT-PCR, Western blot (site ACCGGCUCCUCCAUGCACUUUA); PMID 23912048
- SETD2 (SET domain containing 2, histone lysine methyltransferase): ChIP-seq, Immunocytochemistry, Luciferase reporter assay, qRT-PCR, Western blot (site CACTTT, GTSCGT); PMID 25714014
- SLC2A4 (solute carrier family 2 member 4): LacZ reporter assay; PMID 27165190
- SMAD7 (SMAD family member 7): Luciferase reporter assay, qRT-PCR, Western blot; Flow, Immunofluorescence, Microarray, qRT-PCR, Western blot; Luciferase reporter assay, qRT-PCR, Western blot, Flow, Immunofluorescence, Microarray (site AAAUAAAGAAAAGAUGCACUUUG); PMID 22286770, 25286029, 31617643
- SNHG16 (small nucleolar RNA host gene 16): Immunoprecipitaion (IP), Luciferase reporter assay, qRT-PCR, Western blotting (site acaacCAUUGCUUUAGCACUUUu, ACGCCUGUAAUCCCAGCACUUUG); PMID 32612026
- STAT3 (signal transducer and activator of transcription 3): Luciferase reporter assay, qRT-PCR, Western blot; Flow, Luciferase reporter assay, qRT-PCR, Western blot (site GCACUUU, CGTGAAA); Luciferase reporter assay, qRT-PCR, Western blot (site CUUUGAGCAAUCUGGGCACUUUU, CAUACUCCUGGCAUUGCACUUUU); PMID 25307786, 26956882, 27325313
- TCEAL1 (transcription elongation factor A like 1): Luciferase reporter assay, qRT-PCR, Western blot (site AGAAGUAAACAGAUGGCACUUUG, CCUCCCCAGUUCAUUGCACUUUG); Luciferase reporter assay (site UCAGACCUGAAUAGCACUUUG); Flow, Luciferase reporter assay, qRT-PCR, Western blot; PMID 21283757, 22613985, 23028803
- TCF4 (transcription factor 4): HITS-CLIP, luciferasereporterassay, westernblotting, qrt-pcr; PMID 34278441
- TNFRSF10A (TNF receptor superfamily member 10a): Flow, Luciferase reporter assay, qRT-PCR, Western blot; PMID 28410209
- TNFSF11 (TNF superfamily member 11): ELISA, Immunofluorescence, Immunohistochemistry, In situ hybridization, Luciferase reporter assay, Microarray, Northern blot, qRT-PCR, Western blot; PMID 26053181
- TRIM8 (tripartite motif containing 8): Luciferase reporter assay, qRT-PCR, Western blot (site AACUUCCUGUAGUGA GCACUUU GUAU, AACUUCCUGUAGUGA uaACggU GUAU); PMID 28327152
- TWIST1 (twist family bHLH transcription factor 1): Luciferase reporter assay, qRT-PCR, Western blot (site CAGGGCGUGGGGCGCACUUUU); PMID 24002805
- VEGFA (vascular endothelial growth factor A): ELISA, Luciferase reporter assay (site CTCTGCGCAGAGCACTTTG); PMID 18320040
- WEE1 (WEE1 G2 checkpoint kinase): Luciferase reporter assay; PMID 21283765
- ZBTB4 (zinc finger and BTB domain containing 4): Luciferase reporter assay, qRT-PCR, Western blot; PMID 22752225

Tested and not found to be a functional target (1):
- MAPK9 (mitogen-activated protein kinase 9): Luciferase reporter assay; PMID 21283765

Weak evidence from CLASH, PMID 23622248 (133):
- ABHD17C (abhydrolase domain containing 17C, depalmitoylase)
- ABTB2 (ankyrin repeat and BTB domain containing 2)
- ACIN1 (apoptotic chromatin condensation inducer 1)
- ADH5 (alcohol dehydrogenase 5 (class III), chi polypeptide)
- ANAPC7 (anaphase promoting complex subunit 7)
- ANKFY1 (ankyrin repeat and FYVE domain containing 1)
- AP1G1 (adaptor related protein complex 1 subunit gamma 1)
- AP2B1 (adaptor related protein complex 2 subunit beta 1)
- APLP2 (amyloid beta precursor like protein 2)
- ASAP1 (ArfGAP with SH3 domain, ankyrin repeat and PH domain 1)
- BAMBI (BMP and activin membrane bound inhibitor)
- BRWD1 (bromodomain and WD repeat domain containing 1)
- C6orf120 (chromosome 6 open reading frame 120)
- CBFA2T2 (CBFA2/RUNX1 partner transcriptional co-repressor 2)
- CCDC47 (coiled-coil domain containing 47)
- CDC42 (cell division cycle 42)
- CENPM (centromere protein M)
- CES2 (carboxylesterase 2)
- CLTC (clathrin heavy chain)
- CNOT6 (CCR4-NOT transcription complex subunit 6)
- CNOT6L (CCR4-NOT transcription complex subunit 6 like)
- CNOT7 (CCR4-NOT transcription complex subunit 7)
- CTDSP2 (CTD small phosphatase 2)
- CWF19L1 (CWF19 like cell cycle control factor 1)
- DAP3 (death associated protein 3)
- DCTPP1 (dCTP pyrophosphatase 1)
- DCUN1D1 (defective in cullin neddylation 1 domain containing 1)
- DDX17 (DEAD-box helicase 17)
- DDX23 (DEAD-box helicase 23)
- DGKD (diacylglycerol kinase delta)
- DNAJC13 (DnaJ heat shock protein family (Hsp40) member C13)
- EEF1A1 (eukaryotic translation elongation factor 1 alpha 1)
- EIF3F (eukaryotic translation initiation factor 3 subunit F)
- ELOVL6 (ELOVL fatty acid elongase 6)
- ERO1A (endoplasmic reticulum oxidoreductase 1 alpha)
- FAM171A2 (family with sequence similarity 171 member A2)
- FAM199X (family with sequence similarity 199, X-linked)
- FAM222B (family with sequence similarity 222 member B)
- FAM91A1 (family with sequence similarity 91 member A1)
- FBXO22 (F-box protein 22)
- FBXW2 (F-box and WD repeat domain containing 2)
- FNBP1 (formin binding protein 1)
- GOLT1B (golgi transport 1B)
- GON4L (gon-4 like)
- HMGCL (3-hydroxy-3-methylglutaryl-CoA lyase)
- HMMR (hyaluronan mediated motility receptor)
- HNRNPL (heterogeneous nuclear ribonucleoprotein L)
- HSPA1B (heat shock protein family A (Hsp70) member 1B)
- HTT (huntingtin)
- HUWE1 (HECT, UBA and WWE domain containing E3 ubiquitin protein ligase 1)
- IGDCC3 (immunoglobulin superfamily DCC subclass member 3)
- INSIG1 (insulin induced gene 1)
- IPO7 (importin 7)
- KANK2 (KN motif and ankyrin repeat domains 2)
- KANSL1 (KAT8 regulatory NSL complex subunit 1)
- KAT7 (lysine acetyltransferase 7)
- KIF5C (kinesin family member 5C)
- KMT2D (lysine methyltransferase 2D)
- LARS1 (leucyl-tRNA synthetase 1)
- LRRC59 (leucine rich repeat containing 59)
- LTAP1 (lipid transport auxiliary protein 1)
- MAT2A (methionine adenosyltransferase 2A)
- MIER2 (MIER family member 2)
- MMADHC (metabolism of cobalamin associated D)
- MSH6 (mutS homolog 6)
- MTHFD1 (methylenetetrahydrofolate dehydrogenase, cyclohydrolase and formyltetrahydrofolate synthetase 1)
- MTMR1 (myotubularin related protein 1)
- MTR (5-methyltetrahydrofolate-homocysteine methyltransferase)
- MYL6 (myosin light chain 6)
- NID1 (nidogen 1)
- NNT (nicotinamide nucleotide transhydrogenase)
- NPLOC4 (NPL4 homolog, ubiquitin recognition factor)
- PANK3 (pantothenate kinase 3)
- PATE2 (prostate and testis expressed 2)
- PDSS1 (decaprenyl diphosphate synthase subunit 1)
- PFDN6 (prefoldin subunit 6)
- PIK3AP1 (phosphoinositide-3-kinase adaptor protein 1)
- PLEKHM1 (pleckstrin homology and RUN domain containing M1)
- PPIA (peptidylprolyl isomerase A)
- PPM1B (protein phosphatase, Mg2+/Mn2+ dependent 1B)
- PPP4C (protein phosphatase 4 catalytic subunit)
- PPP4R3B (protein phosphatase 4 regulatory subunit 3B)
- PRMT3 (protein arginine methyltransferase 3)
- PSMA3 (proteasome 20S subunit alpha 3)
- PTP4A2 (protein tyrosine phosphatase 4A2)
- RAD23B (RAD23 nucleotide excision repair protein B)
- RBM12B (RNA binding motif protein 12B)
- RCCD1 (RCC1 domain containing 1)
- RHOBTB2 (Rho related BTB domain containing 2)
- RNPS1 (RNA binding protein with serine rich domain 1)
- RPL18 (ribosomal protein L18)
- RPL18A (ribosomal protein L18a)
- RPL21 (ribosomal protein L21)
- RPL7 (ribosomal protein L7)
- RPP30 (ribonuclease P/MRP subunit p30)
- RPS14 (ribosomal protein S14)
- RREB1 (ras responsive element binding protein 1)
- SHISA2 (shisa family member 2)
- SLC10A7 (solute carrier family 10 member 7)
- SLC25A5 (solute carrier family 25 member 5)
- SLC52A3 (solute carrier family 52 member 3)
- SLC9A1 (solute carrier family 9 member A1)
- SMG7 (SMG7 nonsense mediated mRNA decay factor)
- SPEN (spen family transcriptional repressor)
- STK40 (serine/threonine kinase 40)
- STX12 (syntaxin 12)
- THADA (THADA armadillo repeat containing)
- TMPO (thymopoietin)
- TRIB2 (tribbles pseudokinase 2)
- TRIP12 (thyroid hormone receptor interactor 12)
- TRPC4AP (transient receptor potential cation channel subfamily C member 4 associated protein)
- TRRAP (transformation/transcription domain associated protein)
- TSC1 (TSC complex subunit 1)
- TTPAL (alpha tocopherol transfer protein like)
- TUBB4B (tubulin beta 4B class IVb)
- TXNRD2 (thioredoxin reductase 2)
- UGP2 (UDP-glucose pyrophosphorylase 2)
- UNC45A (unc-45 myosin chaperone A)
- UQCRFS1 (ubiquinol-cytochrome c reductase, Rieske iron-sulfur polypeptide 1)
- UQCRQ (ubiquinol-cytochrome c reductase complex III subunit VII)
- WDR33 (WD repeat domain 33)
- YBX1 (Y-box binding protein 1)
- YES1 (YES proto-oncogene 1, Src family tyrosine kinase)
- YTHDF2 (YTH N6-methyladenosine RNA binding protein F2)
- ZBTB39 (zinc finger and BTB domain containing 39)
- ZBTB7B (zinc finger and BTB domain containing 7B)
- ZC3H18 (zinc finger CCCH-type containing 18)
- ZFYVE16 (zinc finger FYVE-type containing 16)
- ZNF562 (zinc finger protein 562)
- ZNF587 (zinc finger protein 587)
- ZNF598 (zinc finger protein 598, E3 ubiquitin ligase)
- ZNF706 (zinc finger protein 706)
- ZNF777 (zinc finger protein 777)

Weak evidence from HITS-CLIP, PMID 19536157 (11):
- ACOX1 (acyl-CoA oxidase 1)
- CDIPT (CDP-diacylglycerol--inositol 3-phosphatidyltransferase)
- FAHD1 (FAH domain containing oxaloacetate decarboxylase 1)
- GOLGA2 (golgin A2)
- KLRD1 (killer cell lectin like receptor D1)
- MAPKAPK5 (MAPK activated protein kinase 5)
- PEA15 (proliferation and apoptosis adaptor protein 15)
- RFXAP (regulatory factor X associated protein)
- YTHDC1 (YTH N6-methyladenosine RNA binding protein C1)
- ZBED1 (zinc finger BED-type containing 1)
- ZNF454 (zinc finger protein 454)

Weak evidence from HITS-CLIP, PMID 21572407 (2):
ARHGAP42, PCNX2

Weak evidence from HITS-CLIP, PMID 22473208 (321):
AAK1, ABCA1, ABHD2, ACADSB, ACAP2, ACBD5, ADD1, AFF1, AGFG2, AKTIP, ALDH9A1, ANKIB1, ANKRD12, ANKRD13C, ANKRD52, ARAP2, ARCN1, ARHGAP1, ARHGAP12, ARHGAP35, ARHGEF18, ARHGEF7, ARID4B, ARL1, ASB1

microRNA: hsa-miR-106b-5p
